MNXR195484: L amino acid Ala Tyr

Reaction: L-alanine (MNXM1105732) + ATP (MNXM3) + L-tyrosine (MNXM76) = Ala Tyr (MNXM1368454) + ADP (MNXM40333) + phosphate (MNXM9)
Not balanced or not checked.

The same reaction in each source database:
- BiGG LAAL30 (L amino acid Ala Tyr): ADP C10H12N5O10P2 + H+ + Phosphate + Ala Tyr C12H16N2O4 = L-Alanine + ATP C10H12N5O13P3 + L-Tyrosine
